Drug: Etoxadrol hydrochloride (USAN)
KEGG drug D04110

Properties:
Formula: C16H23NO2. HCl
Exact mass: 297.1496
Mol weight: 297.82

Efficacy:
Anesthetic

Cross-references:
CAS: 23239-37-4
PubChem: 47206060
LigandBox: D04110
NIKKAJI: J244.538G
